Possible Homo sapiens genes, matched automatically to the figure's text: UCHL3, FOXM1, PHB1, CD44, PDHA1, FOXO3

Caption: The role of FOXO3-FOXM1 axis in regulating drug resistance in pancreatic cancer. A variety of ABC transporters are the target genes of FOXO1, FOXO3 and FOXM1, which can make pancreatic cancer cells resistant to multiple drugs. During FOXM1 deubiquitination, FAT10 competitively binds with ubiquitin to inhibit FOXM1's ubiquitination, while UCHL3 can deubiquitinate the ubiquitinated FOXM1, both of which reduce the sensitivity of pancreatic cancer cells to gemcitabine. PHB1 is a downstream factor of FOXM1, which can activate the RAS-RAF-MEK-ERK pathway to generate a positive feedback loop and lead to the development of paclitaxel resistance. MiR-223 targets FOXO3 to acquire CDDP resistance in cancer cells. cGMP inhibited FOXO3 and affected the CSC phenotype of pancreatic cancer cells through the FOXO3/LKB1/AMPK/PGC-1β/PDHA1/CD44 axis. FOXO3 can maintain CD44 expression and make CSC acquire drug resistance
Paper: LncRNAs as nodes for the cross-talk between autophagy and Wnt signaling in pancreatic cancer drug resistance. Yuhan Huang, et al. Int J Biol Sci. 2024;20(7). PMC11077374, F8
Pathway figure: FOXO3-FOXM1 axis in regulating drug resistance in pancreatic cancer
